Functional roles, each with the reactions it catalyses.

Cytoplasmic trehalase (EC 3.2.1.28)
  H2O + TRHL => 2 D-Glucose (rxn00007)
Trehalase (EC 3.2.1.28)
  H2O + TRHL => 2 D-Glucose (rxn00007)
Glucose/mannose:H+ symporter GlcP
  D-Glucose [outside] + H+ [inside] + D-Mannose [inside] <=> D-Glucose [inside] + H+ [outside] + D-Mannose [outside] (rxn05225)
  D-Glucose [outside] + H+ [outside] <=> D-Glucose [inside] + H+ [inside] (rxn05573)
  H+ [outside] + D-Mannose [outside] <=> H+ [inside] + D-Mannose [inside] (rxn05611)
PTS system, glucose-specific IIA component (EC 2.7.1.69)
  D-Glucose [outside] + Phosphoenolpyruvate [inside] => Pyruvate [inside] + D-glucose-6-phosphate [inside] (rxn05226)
PTS system, glucose-specific IIB component (EC 2.7.1.69)
  D-Glucose [outside] + Phosphoenolpyruvate [inside] => Pyruvate [inside] + D-glucose-6-phosphate [inside] (rxn05226)
PTS system, glucose-specific IIC component (EC 2.7.1.69)
  D-Glucose [outside] + Phosphoenolpyruvate [inside] => Pyruvate [inside] + D-glucose-6-phosphate [inside] (rxn05226)
Trehalose-6-phosphate hydrolase (EC 3.2.1.93)
  H2O + Trehalose 6-phosphate <=> D-Glucose + D-glucose-6-phosphate (rxn00606)
Trehalose phosphorylase (EC 2.4.1.64)
  Phosphate + Maltose <=> D-Glucose + beta-D-Glucose 1-phosphate (rxn01132)
  Phosphate + TRHL <=> D-Glucose + beta-D-Glucose 1-phosphate (rxn01966)
Beta-phosphoglucomutase (EC 5.4.2.6)
  beta-D-Glucose 1-phosphate <=> beta-D-Glucose 6-phosphate (rxn01967)
PTS system, trehalose-specific IIB component (EC 2.7.1.69)
  Phosphoenolpyruvate [inside] + TRHL [outside] => Pyruvate [inside] + Trehalose 6-phosphate [inside] (rxn02005)
PTS system, trehalose-specific IIC component (EC 2.7.1.69)
  Phosphoenolpyruvate [inside] + TRHL [outside] => Pyruvate [inside] + Trehalose 6-phosphate [inside] (rxn02005)
Trehalose 6-phosphate phosphorylase (EC 2.4.1.216)
  Phosphate + Trehalose 6-phosphate <=> D-glucose-6-phosphate + beta-D-Glucose 1-phosphate (rxn04020)
Maltose-6'-phosphate glucosidase (EC 3.2.1.122)
  H2O + maltose-6-phosphate => D-Glucose + D-glucose-6-phosphate (rxn00607)
Maltoporin (maltose/maltodextrin high-affinity receptor, phage lambda receptor protein)
  H2O [inside] + ATP [inside] + Maltose [outside] => ADP [inside] + Phosphate [inside] + H+ [inside] + Maltose [inside] (rxn05170)
  Phosphoenolpyruvate [inside] + Maltose [outside] => Pyruvate [inside] + maltose-6-phosphate [inside] (rxn05607)
  H2O [inside] + ATP [inside] + Amylotriose [outside] => ADP [inside] + Phosphate [inside] + H+ [inside] + Amylotriose [inside] (rxn05608)
  H2O [inside] + ATP [inside] + Maltohexaose [outside] => ADP [inside] + Phosphate [inside] + H+ [inside] + Maltohexaose [inside] (rxn10174)

The SEED subsystem above is Trehalose Uptake and Utilization.
Class: Carbohydrates > Di- and oligosaccharides